Reaction: N-Acetyl-D-galactosaminyl-N-acetyl-D-galactosaminyl-1,3-D-galactosyl-1,4-D-galactosyl-1,4-D-glucosylceramide + H2O = a globoside Gb4Cer (d18:1(4E)) + N-acetyl-D-galactosamine
Not balanced or not checked.

The same reaction in each source database:
- KEGG: Globoside + N-Acetyl-D-galactosamine <=> N-Acetyl-D-galactosaminyl-N-acetyl-D-galactosaminyl-1,3-D-galactosyl-1,4-D-galactosyl-1,4-D-glucosylceramide + H2O

Names: alpha-N-acetyl-D-galactosaminide N-acetylgalactosaminohydrolase; alpha-N-acetylgalactosaminidase
EC numbers: 3.2.1.49 (alpha-N-acetylgalactosaminidase)
Source identifiers: KEGG R04183
MetaNetX MNXR189968
